A compound

Properties
- Formula: C22H31FO3
- Exact mass: 362.2257
- Mol weight: 362.48

This compound is 2alpha-Fluoro-17beta-hydroxyandrost-4-en-3-one propionate.
KEGG compound C15408
Also called: 2alpha-Fluorotestosterone propionate

Cross-references
- PubChem: 17396405
- ChEBI: 79909
- J-GLOBAL: J2.794.389F
